MTMR6: pathway-derived functional interactions
Reactome functional interaction network. Organism: Homo sapiens.

MTMR6 is functionally linked, without direction, to [same complex, shared input] MTMR9.